Olfr73 (MGI:MGI:2151908)
Organism: Mus musculus
Type: Gene Ontology causal activity model

Annotated activities:
- Or5d18 acts causally upstream of or within G protein-coupled receptor signaling pathway [sequence alignment: PMID 14611657]
- Or5d18 acts causally upstream of or within sensory perception of smell [direct assay: PMID 11487625]
- Or5d18 has odorant binding [direct assay: PMID 11487625]
- Or5d18 has olfactory receptor activity [sequence alignment: PMID 14611657]
Other statements:
- Or5d18 (located in membrane) [sequence alignment: PMID 14611657]
- Or5d18 (located in plasma membrane) [sequence similarity: PMID 11487625]